Pathway: CTP biosynthesis via de novo pathway
Organism: Candida glabrata (strain ATCC 2001 / BCRC 20586 / JCM 3761 / NBRC 0622 / NRRL Y-65 / CBS 138) (Yeast) (Nakaseomyces glabratus)

Class: Pyrimidine metabolism

Sub-pathway: CTP from UDP
Step 2 of 2: CTP synthase, gene URA7 (CAGL0F04433g), UniProt Q6FUD0, EC 6.3.4.2
  UTP + L-glutamine + ATP + H2O = CTP + L-glutamate + ADP + phosphate + 2 H(+) [RHEA:26426]
